Pathway: phospholipid metabolism
Organism: Zymomonas mobilis subsp. mobilis (strain ATCC 31821 / ZM4 / CP4)

Class: Lipid metabolism

Member: Phosphate acyltransferase, gene plsX (ZMO1900), UniProt Q5NL86, EC 2.3.1.274
  a fatty acyl-[ACP] + phosphate = an acyl phosphate + holo-[ACP] [RHEA:42292]
  Location: Cytoplasm
  Function: Catalyzes the reversible formation of acyl-phosphate (acyl-PO(4)) from acyl-[acyl-carrier-protein] (acyl-ACP). This enzyme utilizes acyl-ACP as fatty acyl donor, but not acyl-CoA.
  Evidence for the pathway: by sequence model
Member: Glycerol-3-phosphate acyltransferase, gene plsY (ZMO1195), UniProt Q5NN91, EC 2.3.1.275
  an acyl phosphate + sn-glycerol 3-phosphate = a 1-acyl-sn-glycero-3-phosphate + phosphate [RHEA:34075]
  Location: Cell inner membrane; Multi-pass membrane protein
  Function: Catalyzes the transfer of an acyl group from acyl-phosphate (acyl-PO(4)) to glycerol-3-phosphate (G3P) to form lysophosphatidic acid (LPA). This enzyme utilizes acyl-phosphate as fatty acyl donor, but not acyl-CoA or acyl-ACP.
  Evidence for the pathway: by sequence model
